EMC2 (SGD:S000003848)
GO-CAM causal activity model. Organism: Saccharomyces cerevisiae S288C.

Annotated activities:
- EMC2 acts in protein folding in endoplasmic reticulum [PMID 19325107]
Other statements:
- EMC2 (located in endoplasmic reticulum) [PMID 14562095]
- EMC2 (located in nucleus) [PMID 26928762]
- EMC2 (part of EMC complex) [PMID 19325107]